pentose phosphate pathway (oxidative branch) I in an organism that the file does not name
Subsystem of OptFlux repository model iCyh755, a genome-scale metabolic model of an organism that the file does not name. It holds 1 reaction and 1 gene.
The model file names no subsystems; reactions are grouped by the subsystem or pathway that their identifiers have in BiGG, VMH, KEGG or MetaCyc, so a group may be only a fragment of its pathway.

1. D-Glucose-6-phosphate:NADP+ 1-oxoreductase (rxn00604), EC 1.1.1.49
   NADP + D-glucose-6-phosphate <=> H+ + NADPH + 6-phospho-D-glucono-1-5-lactone  (cytosol)
   Genes: Cyan8802_3858